Predicted human protein complexes, hu.MAP 2.0, confidence level 4 of 5 (1 is the highest)

Complex 03540: LGALS3BP, SPRYD3, MYCBP2, GNE, HECTD4
Complex 03542: TRMT61B, CARS2
Complex 03544: SCRN2, CCS
Complex 03554: ECHS1, TRAP1, PPA2, VCL, PNP
Complex 03555: MAP3K21, PHLPP1, HAVCR2, TSPAN7
Complex 03557: PROX1, APEX2
Complex 03558: FAAP20, FANCG, FANCA
Complex 03560: ETNPPL, GBE1, UGDH, FRG1BP
Complex 03563: INTS14, INTS12, INTS11, INTS10, INTS13, INTS15, INTS4, INTS2, INTS9, INTS1, INTS7, INTS5, INTS8
Complex 03565: FOXR2, NPAS1, FOXR1, ARNT, MYC
Complex 03570: IFNW1, BST2
Complex 03577: DAPK3, KIF2B
Complex 03582: CORO1C, ABLIM1, CORO6, SYNPO, CTTN
Complex 03583: POLL, SYN2
Complex 03584: SRSF12, SRSF10, SRSF7, SRSF8, SRRM2, SRSF6, TRA2A, SRSF1, SRSF4, SRSF5, SRSF9, SRRM1, TRA2B, SREK1, SRSF3, CLK3, CLK2, CLK1, RALY, PABPC4L
Complex 03585: EIF2A, FKBP3
Complex 03588: ARFGAP1, INPPL1, PPM1A
Complex 03590: CYBRD1, MIER1, CDYL
Complex 03593: RNASEH2C, RNASEH2B, RNASEH2A, PRMT7, SPAST, CMTR1, SETD3
Complex 03594: ZC3H14, NKAPD1, PNN
Complex 03606: GSPT2, GSPT1, ETF1, CZIB
Complex 03607: DNAJC9, H2AC21, RPL26
Complex 03611: ARHGAP29, MYO10, JPH3, GCC1, JPH4
Complex 03615: PPFIBP1, N4BP1, HAO2
Complex 03618: KIF5A, ATP7A, PKN1, COG6
Complex 03619: CHEK2, ACAP2, TP73, TP63
Complex 03621: TRIOBP, OTUD4, RAI14, RETN, GLI4, VTN
Complex 03622: DCLRE1C, TRIM26, ZSWIM8, PYHIN1
Complex 03624: TP53BP1, NT5C3B, RPA2, RPA1
Complex 03626: TIPRL, CSE1L
Complex 03630: EIF6, FNTA
Complex 03632: TSPYL1, DYNLL2, NAP1L3, SSNA1, LCA5
Complex 03633: ERGIC3, ERGIC2, CLPTM1
Complex 03635: NBPF1, NBPF3
Complex 03637: SCAF4, PRR11, CDK12, CCNK, YBX3
Complex 03638: SLC7A3, WDFY2, UTP6
Complex 03647: OSER1, LACC1, PLP2, H3-2
Complex 03653: PRIMA1, ENTPD5, LOXL1, NPNT, BCHE
Complex 03660: ZRANB1, PBLD
Complex 03661: PLXDC2, AKR1C3, AKR1C4, GDPD2